# prepronociceptin
KEGG ortholog K25696
Symbol: PNOC

## Pathways
Neuroactive ligand-receptor interaction (map04080)
Hormone signaling (map04081)
Neuroactive ligand signaling (map04082)

## Genes in model organisms
Homo sapiens (human): PNOC
Mus musculus (house mouse): Pnoc
Rattus norvegicus (rat): Pnoc
